Relations of Homo sapiens RPL23 in Comparative Toxicogenomics Database, through Pathway Commons
This database curates links between chemicals and genes. Its gene-to-gene pairs are inferred by rule, often only because both genes are linked to the same chemical, so the cited papers may not show a direct effect.

RPL23 has its expression controlled by FGF2 [PMID 37664457].
RPL23 has its state changed by AQP7 [PMID 11972053, 32406909]; AQP9 [PMID 11972053, 19341753, 32406909]; AS3MT [PMID 28537708, 32406909]; CTSL [PMID 23968587, 32406909]; GSTO1 [PMID 16930657, 32406909]; OGA; PNP [PMID 12928150, 19248796, 32406909]; SLCO1B1 [PMID 16479312, 32406909].
RPL23 is affected by 17beta-estradiol [PMID 23019147]; 2,2',4,4'-Tetrabromodiphenyl ether [PMID 31675489]; 2,4,6-tribromophenol [PMID 31675489]; 2,4-dibromophenyl 2,4,6-tribromophenyl ether [PMID 31675489]; 2-amino-14,16-dimethyloctadecan-3-ol [PMID 32044396]; 3,3',5,5'-tetrabromobisphenol A [PMID 31675489]; 4,4'-sulfonyldiphenol [PMID 34186270]; 5-fluorouracil [PMID 15152939]; Arsenic Trioxide [PMID 14703492, 20458559]; Bisphenol B [PMID 34186270]; Copper [PMID 24690739]; N(alpha)-methyl-L-tryptophan [PMID 31054353]; Resveratrol [PMID 23557933]; Selenium [PMID 19244175]; Vitamin E [PMID 19244175]; aflatoxin B1 [PMID 27153756]; all-trans-retinoic acid [PMID 21934132]; aristolochic acid A [PMID 33212167]; arsenite(3-) [PMID 32406909]; bisphenol A [PMID 21786754, 30903817, 32145629, 34186270, 37567409]; bisphenol F [PMID 34186270]; cadmium atom [PMID 35301059]; chloropicrin [PMID 26352163]; cyclosporin A [PMID 20106945]; decabromodiphenyl ether [PMID 31675489].
RPL23 is affected by dicrotophos [PMID 28302478]; disulfiram [PMID 24690739]; diuron [PMID 35967413]; doxorubicin [PMID 29385562]; enzyme inhibitor [PMID 23301498]; hydrogen peroxide [PMID 21179406]; ivermectin [PMID 32959892]; lead(0) [PMID 28903495]; methyl methanesulfonate [PMID 23649840]; nickel sulfate [PMID 18651567]; ribonucleotide; sodium arsenite [PMID 30528433]; testosterone [PMID 33359661]; valproic acid [PMID 29154799].
RPL23 is in a complex with G3BP1.